OptFlux repository model iAL1006: Biotin metabolism
Organism: an organism that the file does not name
10 reactions and 6 genes.

1. biotinyl-5'-AMP:apo-[carboxylase] ligase (AMP-forming) (r0494), EC 6.3.4.9, 6.3.4.10, 6.3.4.11, 6.3.4.15
   biotinyl-5'-AMP_C20H28N7O9PS + apo-[carboxylase]_C7H13N3O2R2 -> AMP_C10H14N5O7P + holo-[carboxylase]_C17H27N5O4SR2  (cytosol)

2. spontaneous conversion (r0495)
   H2O_H2O + holo-[carboxylase]_C17H27N5O4SR2 -> biotin_C10H16N2O3S + apo-[carboxylase]_C7H13N3O2R2  (cytosol)

3. ATP:biotin adenylyltransferase (r0493), EC 6.3.4.9, 6.3.4.10, 6.3.4.11, 6.3.4.15
   biotin_C10H16N2O3S + ATP_C10H16N5O13P3 -> biotinyl-5'-AMP_C20H28N7O9PS + diphosphate_H4O7P2  (cytosol)

4. biotin synthase (r0486), EC 2.8.1.6
   biotin_C10H16N2O3S <-> sulfur_S + dethiobiotin_C10H18N2O3  (cytosol)
   Genes: Pc20g13470

5. biotin synthase (r0491), EC 2.8.1.6
   sulfur_S + dethiobiotin_C10H18N2O3 + 2 S-adenosyl-L-methionine_C15H22N6O5S -> 2 L-methionine_C5H11NO2S + biotin_C10H16N2O3S + 2 deoxyadenosine_C10H13N5O3  (cytosol)
   Genes: Pc21g23070

6. 6-carboxyhyxanoate:CoA ligase (AMP-forming) (r0492), EC 6.2.1.14
   pimelate_C7H12O4 + ATP_C10H16N5O13P3 + coenzyme A_C21H36N7O16P3S -> AMP_C10H14N5O7P + pimeloyl-CoA_C28H46N7O19P3S + diphosphate_H4O7P2  (cytosol)

7. 6-carboxyhexanoyl-CoA:L-alanine C-carboxyhexanoyltransferase (decarboxylating) (r0487), EC 2.3.1.47
   L-alanine_C3H7NO2 + pimeloyl-CoA_C28H46N7O19P3S -> coenzyme A_C21H36N7O16P3S + 8-amino-7-oxononanoate_C9H17NO3 + CO2_CO2  (cytosol)
   Genes: Pc20g13410 or Pc13g12580

8. S-adenosyl-L-methionine:8-amino-7-oxononanoate aminotransferase (r0488), EC 2.6.1.62
   S-adenosyl-L-methionine_C15H22N6O5S + 8-amino-7-oxononanoate_C9H17NO3 -> 7,8-diaminononanoate_C9H20N2O2 + S-adenosyl-4-methylthio-2-oxobutanoate_C15H19N5O6S  (cytosol)
   Genes: Pc21g23440 or Pc22g12630

9. 7,8-diaminononanoate:carbon-dioxide cyclo-ligase (r0490), EC 6.3.3.3
   7,8-diaminononanoate_C9H20N2O2 + ATP_C10H16N5O13P3 + CO2_CO2 -> phosphate_H3O4P + dethiobiotin_C10H18N2O3 + ADP_C10H15N5O10P2  (cytosol)

10. spontaneous conversion (r0489)
   S-adenosyl-4-methylthio-2-oxobutanoate_C15H19N5O6S -> 5'-S-methyl-5'-thioadenosine_C11H15N5O3S + 2-oxy-but-3-enoate_C4H4O3  (cytosol)

Genes: Pc21g23070, Pc20g13470, Pc20g13410, Pc13g12580, Pc21g23440, Pc22g12630